Relations of Homo sapiens PDE5A in Recon X, through Pathway Commons
The pairs below are inferred automatically from reactions and complexes. Any citations are for those, not for the pair itself.

PDE5A catalyses a step that follows the step catalysed by GUCY1A1 [PMID 1352257, 1356371, 7601467, 7761400, 7777544, 7954658 and 31 more]; GUCY1A2 [PMID 1352257, 1356371, 7601467, 7761400, 7777544, 7954658 and 31 more]; GUCY1B1 [PMID 1352257, 1356371, 7601467, 7761400, 7777544, 7954658 and 31 more]; GUCY1B2 [PMID 1352257, 1356371, 7601467, 7761400, 7777544, 7954658 and 31 more]; GUCY2C [PMID 1352257, 7601467, 7761400, 7777544, 7954658, 8786098 and 24 more]; GUCY2D [PMID 1352257, 1356371, 7601467, 7761400, 7777544, 7954658 and 31 more]; GUCY2F [PMID 1352257, 1356371, 7601467, 7761400, 7777544, 7954658 and 31 more]; NPR1 [PMID 1352257, 7601467, 7761400, 7777544, 7954658, 8786098 and 24 more].
PDE5A catalyses a step that precedes the step catalysed by AKR1A1 [PMID 8786098, 8884271, 9210593, 9419816, 9624146, 9716380 and 12 more]; AKR1B1 [PMID 8786098, 8884271, 9210593, 9419816, 9624146, 9716380 and 12 more]; GMPR [PMID 218932, 8188226, 8557689, 8786098, 8884271, 9210593 and 16 more]; GMPR2 [PMID 218932, 8188226, 8557689, 8786098, 8884271, 9210593 and 16 more]; GUK1 [PMID 8786098, 8884271, 9210593, 9419816, 9624146, 9716380 and 10 more]; NT5C2 [PMID 8450671, 8786098, 8884271, 9210593, 9419816, 9624146 and 11 more].
PDE5A controls consumption of 3',5'-cyclic GMP(1-) [PMID 8786098, 8884271, 9210593, 9419816, 9624146, 9716380 and 10 more].
PDE5A controls production of guanosine 5'-monophosphate(2-) [PMID 8557689, 8786098, 8884271, 9210593, 9419816, 9624146 and 12 more].